adenine salvage (MetaCyc pathway; reactions matched in BKMS-react)

1. IMP + diphosphate = hypoxanthine + 5-phospho-alpha-D-ribose 1-diphosphate
   enzyme: xanthine phosphoribosyltransferase (EC 2.4.2.22) [Escherichia coli K-12 gpt; Bacillus subtilis subsp. subtilis str. 168 xpt]; adenine phosphoribosyltransferase (EC 2.4.2.7) [Homo sapiens APRT; Mus musculus Aprt; Saccharomyces cerevisiae S288C APT1, APT2; Escherichia coli K-12 apt; Arabidopsis thaliana APT1, APT2, APT3, APT4, APT5; Bacillus subtilis subsp. subtilis str. 168 apt]; hypoxanthine phosphoribosyltransferase (EC 2.4.2.8) [Homo sapiens HPRT1; Mus musculus Hprt1; Saccharomyces cerevisiae S288C HPT1; Escherichia coli K-12 hpt; Bacillus subtilis subsp. subtilis str. 168 hprT]
   note: natural substrates
   ids: KEGG R01132; MetaCyc HYPOXANPRIBOSYLTRAN-RXN; SABIO-RK 81; BRENDA BR47537
2. adenine + H2O = hypoxanthine + NH3
   enzyme: adenine deaminase (EC 3.5.4.2) [Saccharomyces cerevisiae S288C AAH1; Escherichia coli K-12 ade; Bacillus subtilis subsp. subtilis str. 168 adeC, yerA]
   note: natural substrates
   ids: KEGG R01244; MetaCyc ADENINE-DEAMINASE-RXN; SABIO-RK 131; BRENDA BR19264
3. AMP + diphosphate = adenine + 5-phospho-alpha-D-ribose 1-diphosphate
   enzyme: xanthine phosphoribosyltransferase (EC 2.4.2.22) [Escherichia coli K-12 gpt; Bacillus subtilis subsp. subtilis str. 168 xpt]; adenine phosphoribosyltransferase (EC 2.4.2.7) [Homo sapiens APRT; Mus musculus Aprt; Saccharomyces cerevisiae S288C APT1, APT2; Escherichia coli K-12 apt; Arabidopsis thaliana APT1, APT2, APT3, APT4, APT5; Bacillus subtilis subsp. subtilis str. 168 apt]; hypoxanthine phosphoribosyltransferase (EC 2.4.2.8) [Homo sapiens HPRT1; Mus musculus Hprt1; Saccharomyces cerevisiae S288C HPT1; Escherichia coli K-12 hpt; Bacillus subtilis subsp. subtilis str. 168 hprT]
   note: natural substrates
   ids: KEGG R00190; MetaCyc ADENPRIBOSYLTRAN-RXN; SABIO-RK 80; BRENDA BR47515
Gene names in square brackets are Swiss-Prot proteins with that EC number.